Organism: Homo sapiens
Source: OmniPath curated transcription factor targets

Targets, with the resources that list them (1):
- INO80B (INO80 complex subunit B): KEGG

Transcription factor: PTCH1 (patched 1)
